Automatic matches of the figure's words to Homo sapiens gene names (unchecked): SLC25A1, MATN1, WDTC1, RASA1

Caption: Most eubacteria utilize this pathway for the biosynthesis of IPP and DMAPP. Abbreviations: The names of structures are in the text. DXS, 1-deoxy-D-xylulose 5-phosphate synthase; IspC, 1-deoxy-D-xylulose 5-phosphate reductoisomerase; IspD, 4-diphosphocytidyl-2C-methyl-D-erythritol synthase; IspE, 4-diphosphocytidyl-2C-methyl-D-erythritol kinase; IspF, 2C-methyl-D-erythritol 2,4-cyclodiphosphate synthase; IspG, 1-hydroxy-2-methyl-2(E)-butenyl 4-diphosphate synthase; IspH, 1-hydroxy-2-methyl-2(E)-butenyl 4-diphosphate reductase; Idi, Isopentenyl diphosphate isomerase .
Paper: The Mycobacterium tuberculosis MEP (2C-methyl-D-erythritol 4-phosphate) pathway as a new drug target. Hyungjin Eoh, et al. Tuberculosis (Edinb). ;89(1):1-11. PMC2646905, Fig 3
Pathway figure: The Mycobacterium tuberculosis MEP (2C-methyl-D-erythritol 4-phosphate) pathway as a new drug target
